A compound

## Properties
Formula: C25H22N4O8
Exact mass: 506.1438
Mol weight: 506.46

This compound is Streptonigrin.
KEGG compound C02081

## Comment
Same as: D05931

## Cross-references
CAS: 3930-19-6
PubChem: 5167
KNApSAcK: C00026485
NIKKAJI: J2.203I
